Automatic matches of the figure's words to Homo sapiens gene names (unchecked): TGFB2, NLRP3, CD36, CGAS
Automatic matches of the figure's words to Mus musculus gene names (unchecked): Hif1a, Tgfb2, Nlrp3, Il1, Cd36, Cgas

Caption: Cellular and molecular mechanisms of oxLDL-driven neovascularization in multiple cell types. In the microenvironment of neovascular diseases, oxLDL and its downstream lipid peroxidation products interact with macrophages and endothelial cells to activate a series of pro-angiogenic signaling pathways. Key mechanisms include: inflammatory responses mediated by scavenger receptors (e.g., CD36, LOX-1, and SR-A), such as the activation of NF-κB, NLRP3, and cGAS-STING pathways, which upregulate pro-inflammatory cytokines (e.g., TNF-α, IL-6); induction of oxidative stress and cellular functional reprogramming (e.g., polarization, EndMT); and the ultimate promotion of the expression of key pro-angiogenic factors like VEGF. The synergistic action of these multi-cellular and multi-pathway events collectively drives the formation of pathological neovessels. Created in BioRender. Wu, Y. (2026) https://BioRender.com/evkzmhp (accessed on 5 January 2026)
Paper: Progress in the Cross-Organ Biomarker oxLDL in Promoting Pathological Neovascular Diseases. Yuekai Wu, et al. Antioxidants (Basel). 2026 Feb;15(2). PMC12938634, F4
Pathway figure: Cellular and molecular mechanisms of oxLDL-driven neovascularization in multiple cell types
